Epb41l1
Organism: Mus musculus
Protein name: Band 4.1-like protein 1

Ligands in cell-cell communication lists:
- Cadm3 (Cell adhesion molecule 3): listed by CellChatDB v2; CADM signalling; cell-cell contact